Benzo(a)pyrene
Mytilus edulis, Comparative Toxicogenomics Database, MeSH D001564

Benzo(a)pyrene results in increased expression of mRNA:
- TP53 (PMID 21899289)
